Possible Homo sapiens genes, matched automatically to the figure's text: CD276, CMTM6, SIRPA, CD47, ENO1, FGFRL1, SRC, FAP, DRC2, CTNNB1, SOX2, CD44, MMP7, CCND1

Caption: Fig. 3. ENO1 is stimulated by extracellular signals or binds to intracellular proteins and activates relevant oncogenic pathways in tumor cells, such as the PI3K/AKT signaling pathway [64], Wnt/β-catenin signaling pathway [107, 125], MAPK signaling pathway [12, 22, 31], AMPK signaling pathway [113], and NF-κB signaling pathway [13]. These pathways promote tumor cell proliferation, anti-apoptosis, invasion and metastasis, chemoresistance, and self-renewal, growth and invasion of cancer stem cells
Paper: Role of ENO1 and its targeted therapy in tumors. Yafei Li, et al. J Transl Med. 2024;22(NA). PMC11566422, F3
Pathway figure: ENO1 and its targeted therapy in tumors
